MMP16
Organism: Homo sapiens
Protein name: Matrix metalloproteinase-16

Receptors in cell-cell communication lists:
DDR1 (Epithelial discoidin domain-containing receptor 1): listed by Cellinker (via LIANA), NicheNet v2
MMP2 (72 kDa type IV collagenase): listed by NicheNet v2